TEL2 (SGD:S000003331)
Organism: Saccharomyces cerevisiae S288C
Type: Gene Ontology causal activity model

Annotated activities:
- TEL2 acts in protein localization to chromosome [mutant phenotype: PMID 18334620]
- TEL2 acts in telomere maintenance via telomerase [mutant phenotype: PMID 8649421]
- TEL2 acts in telomere maintenance [mutant phenotype: PMID 3513174]
- TEL2 has telomeric repeat DNA binding [direct assay: PMID 10525964]
Other statements:
- TEL2 (located in chromosome, telomeric region) [direct assay: PMID 9490802]